Atm (MGI:MGI:107202)
Organism: Mus musculus
Type: Gene Ontology causal activity model

Annotated activities:
- Atm acts causally upstream of or within brain development (results in development of future brain) [PMID 16687486]
- Atm acts causally upstream of or within heart development (results in development of heart) [PMID 16687486]
- Atm acts causally upstream of or within DNA damage checkpoint signaling [PMID 12937170]
- Atm acts causally upstream of or within female gonad development [PMID 8843194]
- Atm acts causally upstream of or within peptidyl-serine autophosphorylation [PMID 24550317]
- Atm acts causally upstream of or within intrinsic apoptotic signaling pathway in response to DNA damage (occurs in forebrain) [PMID 16777961]
- Atm acts causally upstream of or within meiotic telomere clustering [PMID 17010969]
- Atm acts causally upstream of or within lipoprotein catabolic process [PMID 15863839]
- Atm acts causally upstream of or within ovarian follicle development [PMID 8843194]
- Atm acts causally upstream of or within determination of adult lifespan [PMID 19061978]
- Atm acts causally upstream of or within oocyte development [PMID 11536012]
- Atm acts causally upstream of or within female meiotic nuclear division [PMID 8843194]
- Atm acts causally upstream of or within somitogenesis [PMID 16687486]
- Atm acts causally upstream of or within protein phosphorylation [PMID 15364958]
- Atm acts causally upstream of or within positive regulation of neuron apoptotic process (occurs in forebrain) [PMID 16777961]
- Atm acts causally upstream of or within positive regulation of neuron apoptotic process (occurs in cerebellum) [PMID 10639175]
- Atm acts causally upstream of or within DNA repair [PMID 11679583]
- Atm acts causally upstream of or within immunoglobulin production [PMID 8843194]
- Atm acts causally upstream of or within V(D)J recombination [PMID 23836881]
- Atm acts causally upstream of or within multicellular organism growth [PMID 8843194]
- Atm acts causally upstream of or within intrinsic apoptotic signaling pathway in response to DNA damage [PMID 11040211]
- Atm acts causally upstream of or within male meiotic nuclear division [PMID 8843194]
- Atm acts causally upstream of or within chromosome organization involved in meiotic cell cycle [PMID 8843194]
- Atm acts causally upstream of or within post-embryonic development [PMID 8843194]
- Atm acts causally upstream of or within positive regulation of neuron apoptotic process (occurs in dentate gyrus) [PMID 10639175]
- Atm acts causally upstream of or within DNA damage response [PMID 11040211]
- Atm acts causally upstream of or within immune system process [PMID 8843194]
- Atm acts causally upstream of or within double-strand break repair via homologous recombination [PMID 19061978]
- Atm acts causally upstream of or within female gamete generation [PMID 15640358]
- Atm acts causally upstream of or within thymus development [PMID 8843194]
- Atm acts causally upstream of or within neuron apoptotic process [PMID 11248063]
- Atm acts causally upstream of or within response to ionizing radiation [PMID 10639175]
- Atm has protein kinase activity [PMID 10710310]
Other statements:
- Atm (located in nucleus) [PMID 15604234]
- Atm (located in spindle) [PMID 15509711]
- Atm (part of DNA repair complex) [PMID 24217620]